Curated chemical-gene interactions, Comparative Toxicogenomics Database
Organism: Homo sapiens

The compound results in decreased expression of protein:
- BIRC5, RELA (PMID 17919456)

The compound results in increased activity of protein:
- CASP3 (PMID 17919456)

The compound affects the expression of protein:
- CCNB1 (PMID 17919456)

The compound results in increased expression of protein:
- CDKN1A (PMID 17919456)

Interactions in context:
- the compound results in decreased expression of and affects the phosphorylation of CDK1 protein (PMID 17919456)
- Caffeine inhibits the reaction [the compound results in increased phosphorylation of TP53 protein] (PMID 17919456)
- the compound results in increased expression of and results in increased phosphorylation of TP53 protein (PMID 17919456)

Effects on cell and tissue processes:
- the compound results in increased apoptotic process, in Melanocytes, Cell Line, Tumor (PMID 17919456)
- the compound results in decreased cellular metabolic process, in Melanocytes, Cell Line, Tumor (PMID 17919456)
- [the compound results in increased negative regulation of mitotic cell cycle] which results in increased G2/M transition of mitotic cell cycle, in Melanocytes, Cell Line, Tumor (PMID 17919456)
- the compound results in increased negative regulation of mitotic cell cycle, in Melanocytes, Cell Line, Tumor (PMID 17919456)
- the compound affects regulation of mitochondrial membrane potential, in Melanocytes, Cell Line, Tumor, Mitochondria (PMID 17919456)

Compound: inuviscolide (MeSH C458886)
